Organism: Pyrococcus furiosus (strain ATCC 43587 / DSM 3638 / JCM 8422 / Vc1)

Sub-pathway: AMP from IMP
Step 1 of 2: Adenylosuccinate synthetase, gene purA (PF0308), UniProt Q8U3Z2, EC 6.3.4.4
  IMP + L-aspartate + GTP = N(6)-(1,2-dicarboxyethyl)-AMP + GDP + phosphate + 2 H(+) [RHEA:15753]
  Cofactors: Mg(2+)
  Location: Cytoplasm
  Function: Plays an important role in the de novo pathway of purine nucleotide biosynthesis. Catalyzes the first committed step in the biosynthesis of AMP from IMP.
  Evidence for the pathway: by sequence model

Pathway: AMP biosynthesis via de novo pathway (purine metabolism) in Pyrococcus furiosus (strain ATCC 43587 / DSM 3638 / JCM 8422 / Vc1).
